An overview of signaling nexus of autophagy pathways
Potential signaling pathways of acute endurance exercise-induced cardiac autophagy and mitophagy and its possible role in cardioprotection. Youngil Lee, et al. J Physiol Sci. 2017;67(6):639-654. PMC5684252, Fig. 1

An overview of signaling nexus of autophagy pathways. Phosphorylated AMP-activated kinase (AMPK) initiates induction of autophagy by phosphorylating (p in orange circle) ULK1 (a protein kinase) at Ser555, which then activates a class III PI 3-kinase (PI3K) via phosphorylation in the PI3K–ATG14L (ATG refers to an autophagy-related family of proteins) protein complexes. The activated PI3K–ATG14L complexes recruit the scaffold protein Beclin 1, dissociated from Beclin 1–BCL-2 complexes upon BCL-2 (member of family of proteins which regulate apoptosis) phosphorylation, to form a PI3K–ATG14L–BECLIN 1 complex. This complex joins together with a fragment of double membrane, and the activated PI3K in the complex produces the phospholipid PI3P (phosphatidylinositol 3-phosphate) that activates WIPI1, a homolog of the yeast Atg18 protein, and begins to build a phagophore (also called the isolation membrane). To elongate the phagophore, ATG12–ATG5–ATG16–LC3-II complexes are needed. For this process, LC3, a central protein in the autophagy pathway, is cleaved by ATG4, resulting in LC-1, and the resultant LC3-I is then conjugated with phosphatidylethanolamine (PE) through ATG7 to become LC-II. The LC3-II now conjugates with the ATG12–ATG5–ATG16 complexes to form ATG12–ATG5–ATG16–LC3-II complexes. Finally, ATG12–ATG5–ATG16–LC3-II complexes are attached to an activated phagophore and begin to elongate the membrane. The elongated phagophore encloses cellular cargos, including protein aggregates and mitochondria, using the LC3-II residing in the luminal side of the phagophore, and LC3 adapter proteins, such as p62 and BNIP3 (BCL2/adenovirus E1B nineteen kDa interacting protein 3). Once cellular cargos are completely enclosed, an autophagsome (a spherical structure with double layer membrane) is formed and subsequently fused with a lysosome with the help of lysosome-associated membrane protein2 (LAMP2) and soluble N-ethylmaleimide-sensitive fusion attachment protein receptor (SNARE) proteins. Cargo materials are then processed by lysosomal proteases such as CATHEPSIN L and recycled. To enhance autophagic fluxes, lysosomal biosynthesis also occurs by upregulating a master transcription regulator of lysosomal biogenesis, transcription factor EB (TFEB), which is regulated by the modulation of the phosphorylation state. An activated CALCINEURIN, a calcium-dependent phosphatase, dephosphorylates TFEB and facilitates the translocation of TFEB to the nucleus, where TFEB promotes the transcription of lysosome-related proteins

Candidate Homo sapiens genes, from OCR of the figure and alias matching: TFEB, ULK1, ATG13, ATG12, ATG5, ATG7, LAMP2, BCL2, SNAR-E, BNIP3, WIPI1
